Kinetic measurements of one enzymatic reaction
Zea mays: cytokinin dehydrogenase (EC 1.5.99.12), CKX1 (Q9T0N8). Source: Catalytic reaction of cytokinin dehydrogenase: preference fro quinones as electron acceptors (PMID 14965342).
  forward direction; rate law Ternary Complex Mechanism; recombinant; pH 6.5, 37 °C; concentration(unknown compound) 4.5e-09 to 7.3e-07 M, kcat 0.8 s^-1, concentration(N6-(delta2-Isopentenyl)-adenine) 0.00015 M, concentration(Cytochrome c) 0.0005 M

Reaction: H2O + Cytochrome c + N6-(delta2-Isopentenyl)-adenine <-> Adenine + Reduced acceptor + 3-Methylbut-2-enal (SABIO-RK)
MetaNetX Reaction: MNXR141714